Developing Photoaffinity Probes for Dopamine Receptor D2 to Determine Targets of Parkinson’s Disease Drugs
Developing Photoaffinity Probes for Dopamine Receptor D2 to Determine Targets of Parkinson’s Disease Drugs. Spencer T. Kim, et al. ACS Chem Neurosci. 2022 Oct 19;13(20):3008-3022. PMC9585581, F8

Protein networks identified by bioinformatic analysis. (a) Both probes 5 and 7 hit multiple genes in Parkinson’s disease network according to STRING and KEGG analyses. (b) Probe 5 (ropinirole-based) hit many genes in the retrograde endocannabinoid signaling pathway according to STRING and KEGG analyses. (c) Probe 7 (pramipexole-based) hit genes in the dopamine receptor D1 (DRD1) signaling network according to STRING and gene ontology analyses.
